Reaction: 1,2-Diacyl-sn-glycerol (1-octadecanoyl,2-(9Z)-octadecenoyl, 18:0/18:1(9Z)) (MNXM145575) + 1-(11Z)-octadecenoyl,2-(9Z)-octadecenoyl-sn-glycerol 3-phosphate (MNXM145677) = Triacylglycerol (18:0/18:1(9Z)/18:1(9Z)) (MNXM730417) + 1-octadec-11-enoyl-sn-glycerol 3-phosphate (MNXM732146)
Not balanced or not checked.

The same reaction in each source database:
- ModelSEED: 1,2-Diacyl-sn-glycerol (1-octadecanoyl,2-(9Z)-octadecenoyl, 18:0/18:1(9Z)) + 1-(11Z)-octadecenoyl,2-(9Z)-octadecenoyl-sn-glycerol 3-phosphate = 1-octadec-11-enoyl-sn-glycerol 3-phosphate + Triacylglycerol (18:0/18:1(9Z)/18:1(9Z))

Names: phospholipid: diacylglycerol acyltransferase (18:1(9Z)); R_PLDAGAT1801819Z1819Z3

Source identifiers: ModelSEED rxn35046
MetaNetX MNXR180805
